MNXR172542: tryptophan 7-halogenase

Reaction: 7-Chloro-L-tryptophan (MNXM1099994) + FAD (MNXM1364149) + 2 H2O (WATER) = FADH2 (MNXM1105762) + O2 (MNXM735438) + chloride (MNXM735978) + L-tryptophan (MNXM741553)
Not balanced or not checked.
Compounds:
- 7-Chloro-L-tryptophan (MNXM1099994; sabiorkM:30572)
- FAD (MNXM1364149; chebi:57692), C27H33N9O15P2, charge 0, SMILES CC1=CC2=C(C=C1C)N(C[C@H](O)[C@H](O)[C@H](O)COP(=O)(O)OP(=O)(O)OC[C@H]1O[C@@H](N3C=NC4=C3N=CN=C4N)[C@H](O)[C@@H]1O)C1=NC(=O)NC(=O)C1=N2
- H2O (WATER; mnx:WATER), H2O, charge 0, SMILES [H]O[H]
- FADH2 (MNXM1105762; chebi:58307), C27H33N9O15P2, charge -2, SMILES CC1=CC2=C(C=C1C)N(C[C@H](O)[C@H](O)[C@H](O)COP(=O)([O-])OP(=O)([O-])OC[C@H]1O[C@@H](N3C=NC4=C3N=CN=C4N)[C@H](O)[C@@H]1O)C1=C(N2)C(=O)NC(=O)N1
- O2 (MNXM735438; chebi:15379), O2, charge 0, SMILES O=O
- chloride (MNXM735978; chebi:17996), Cl, charge -1, SMILES [Cl-]
- L-tryptophan (MNXM741553; chebi:57912), C11H12N2O2, charge 0, SMILES [NH3+][C@@H](CC1=CNC2=C1C=CC=C2)C(=O)[O-]
EC numbers: 1.14.19.9 (tryptophan 7-halogenase)

The same reaction in each source database:
- SABIO-RK 14708: H+ + Cl- + L-Tryptophan + O2 + FADH2 = 2 H2O + FAD + 7-Chloro-L-tryptophan
